Participants:
- L-tyrosine [L-tyrosine zwitterion]: CHEBI:58315; formula C9H11NO3, charge 0; SMILES [NH3+][C@@H](Cc1ccc(O)cc1)C(=O)[O-]
- reduced [NADPH--hemoprotein reductase]: GENERIC:11964; reactive part FMNH2 (CHEBI:57618)
- O2 [dioxygen]: CHEBI:15379; formula O2, charge 0; SMILES O=O
- N-hydroxy-L-tyrosine [N-hydroxy-L-tyrosinate]: CHEBI:58547; formula C9H10NO4, charge -1; SMILES O=C([O-])[C@H](Cc1ccc(O)cc1)NO
- oxidized [NADPH--hemoprotein reductase]: GENERIC:11965; reactive part FMN (CHEBI:58210)
- H2O [water]: CHEBI:15377; formula H2O, charge 0; SMILES O
- 2 x H(+) [hydron]: CHEBI:15378; formula H, charge 1; SMILES [H+]
Reaction SMILES (left to right): [NH3+][C@@H](CC1=CC=C(O)C=C1)C(=O)[O-].CC1=C(C)C=C2C(=C1)NC1=C(NC(=O)NC1=O)N2C[C@H](O)[C@H](O)[C@H](O)COP(=O)([O-])[O-].O=O>>O=C([O-])[C@H](CC1=CC=C(O)C=C1)NO.CC1=C(C)C=C2C(=C1)/N=C1/C(=O)[N-]C(=O)N=C1N2C[C@H](O)[C@H](O)[C@H](O)COP(=O)([O-])[O-].[H]O[H].[H+].[H+]
Status: approved, chemically balanced.

Enzymes curated in Swiss-Prot (1 proteins, 1 organisms):
- Sorghum bicolor (Sorghum) (Sorghum vulgare): CYP79A1, Tyrosine N-monooxygenase (Q43135; physiological direction left-to-right; experimental; PMID:7876084)

Literature: PMID:15665094, PMID:2250015, PMID:12114576, PMID:26361733

These participants make up RHEA:22464: L-tyrosine + reduced [NADPH--hemoprotein reductase] + O2 = N-hydroxy-L-tyrosine + oxidized [NADPH--hemoprotein reductase] + H2O + 2 H(+)
Cross-references: MetaCyc TYROSINE-N-MONOOXYGENASE-RXN; KEGG R00730
Comment: RHEA:22464 part of RHEA:32311
